Reaction: ubiquinol-2 + CO2 + acetate = pyruvate + ubiquinone-2 + H2O
Mass and charge balanced.

The same reaction in each source database:
- ModelSEED: H2O + Pyruvate + Q = CO2 + Acetate + QH2

Names: pyruvate dehydrogenase (cytochrome)

Source identifiers: ModelSEED rxn12210
MetaNetX MNXR144766
